# concentrative nucleoside transporter, CNT family
KEGG ortholog K03317
Symbol: TC.CNT

[Functional classification]
* KEGG Orthology (KO) > Not Included in Pathway or Brite > Unclassified: signaling and cellular processes > Transport

[Genes in model organisms]
* Bacillus subtilis subsp. subtilis 168: yutK

[Cross-references]
* COG: COG1972
* GO: 0005415
* TC: 2.A.41
